uncharacterized protein
KEGG ortholog K06926

[Functional classification]
- KEGG Orthology (KO) > Not Included in Pathway or Brite > Poorly characterized > Function unknown

[Cross-references]
- COG: COG1106
